Organism: Homo sapiens
Source: UniProt family, family

Members (4):
- SLC29A1, SLC29A2, SLC29A3, SLC29A4

Category: SLC29A/ENT transporter (TC 2.A.57)